Pathway: chorismate biosynthesis
Organism: Shigella flexneri serotype 5b (strain 8401)

Class: Metabolic intermediate biosynthesis

Sub-pathway: chorismate from D-erythrose 4-phosphate and phosphoenolpyruvate
Step 2 of 7: 3-dehydroquinate synthase, gene aroB (SFV_3394), UniProt Q0SZS9, EC 4.2.3.4
  7-phospho-2-dehydro-3-deoxy-D-arabino-heptonate = 3-dehydroquinate + phosphate [RHEA:21968]
  Cofactors: Co(2+), Zn(2+), NAD(+)
  Location: Cytoplasm
  Evidence for the pathway: by sequence model
Step 3 of 7: 3-dehydroquinate dehydratase, gene aroD (SFV_1719), UniProt Q0T478, EC 4.2.1.10
  3-dehydroquinate = 3-dehydroshikimate + H2O [RHEA:21096]
  Evidence for the pathway: by sequence model
Step 4 of 7: Shikimate dehydrogenase (NADP(+)), gene aroE (SFV_3302), UniProt Q0T020, EC 1.1.1.25
  shikimate + NADP(+) = 3-dehydroshikimate + NADPH + H(+) [RHEA:17737]
  Function: Involved in the biosynthesis of the chorismate, which leads to the biosynthesis of aromatic amino acids. Catalyzes the reversible NADPH linked reduction of 3-dehydroshikimate (DHSA) to yield shikimate (SA).
  Evidence for the pathway: by sequence model
Step 4 of 7: Quinate/shikimate dehydrogenase, gene ydiB (SFV_1718), UniProt Q0T479, EC 1.1.1.282
  L-quinate + NAD(+) = 3-dehydroquinate + NADH + H(+) [RHEA:22364]
  L-quinate + NADP(+) = 3-dehydroquinate + NADPH + H(+) [RHEA:18425]
  shikimate + NADP(+) = 3-dehydroshikimate + NADPH + H(+) [RHEA:17737]
  shikimate + NAD(+) = 3-dehydroshikimate + NADH + H(+) [RHEA:17741]
  Function: The actual biological function of YdiB remains unclear, nor is it known whether 3-dehydroshikimate or quinate represents the natural substrate. Catalyzes the reversible NAD-dependent reduction of both 3-dehydroshikimate (DHSA) and 3-dehydroquinate to yield shikimate (SA) and quinate, respectively. It can use both NAD or NADP for catalysis, however it has higher catalytic efficiency with NAD.
  Evidence for the pathway: by sequence model
Step 5 of 7: Shikimate kinase 2, gene aroL (SFV_0353), UniProt Q0T7K0, EC 2.7.1.71
  shikimate + ATP = 3-phosphoshikimate + ADP + H(+) [RHEA:13121]
  Cofactors: Mg(2+)
  Location: Cytoplasm
  Evidence for the pathway: by sequence model
Step 6 of 7: 3-phosphoshikimate 1-carboxyvinyltransferase, gene aroA (SFV_0908), UniProt Q0SX08, EC 2.5.1.19
  3-phosphoshikimate + phosphoenolpyruvate => 5-O-(1-carboxyvinyl)-3-phosphoshikimate + phosphate [RHEA:21256]
  Location: Cytoplasm
  Evidence for the pathway: by sequence model
Step 7 of 7: Chorismate synthase, gene aroC (SFV_2398), UniProt Q0T2F6, EC 4.2.3.5
  5-O-(1-carboxyvinyl)-3-phosphoshikimate = chorismate + phosphate [RHEA:21020]
  Cofactors: FMNH2
  Function: Catalyzes the anti-1,4-elimination of the C-3 phosphate and the C-6 proR hydrogen from 5-enolpyruvylshikimate-3-phosphate (EPSP) to yield chorismate, which is the branch point compound that serves as the starting substrate for the three terminal pathways of aromatic amino acid biosynthesis. This reaction introduces a second double bond into the aromatic ring system.
  Evidence for the pathway: by sequence model
